Pathway figure: Mechanism by which alliin exerts its anti-aS effects
Paper: The therapeutic effects of natural organosulfur compounds on atherosclerosis and their potential mechanisms: a comprehensive review. Yuanyuan Tang, et al. Front Cardiovasc Med. 2025 Jul 01;12(NA). PMC12259706, F3
Text mining of the figure suggests these Homo sapiens genes: LDLR, PCSK9, COG2, PRKAA1, PRKAA2, PRKAB1, PRKAB2, PRKAG1, PRKAG2, PRKAG3, SREBF2

Caption: The mechanism by which alliin exerts its anti-aS effects. This diagram summarizes the molecular pathways through which alliin mitigates atherosclerosis: (1) PCSK9-LDLR pathway: alliin suppresses PCSK9 activity, preventing LDL receptor dissolution and lowering circulating LDL-cholesterol; (2) AMPK/SREBP-2 pathway: alliin activates AMPK, which regulates SREBP-2, leading to increased LDLR synthesis in the Golgi apparatus and enhanced cellular cholesterol uptake, thereby reducing plasma LDL-cholesterol levels; (3) AMPK/SREBP-1c pathway: alliin suppresses SREBP-1c expression, reducing lipid accumulation in hepatocytes induced by free fatty acids
